cZRMP synthase (3-hydroxy-3-methylglutaryl-CoA transporter, ?, UniProt Z0Z000)

Organism: not recorded

Reactions catalysed
cis-hydroxy-prenyl-tRNA => cis-zeatin riboside monophosphate

Function
3-hydroxy-3-methylglutaryl-CoA transporter is a predicted transporter localized to the mitochondria inner membrane that is theorized to import 3-hydroxy-3-methylglutaryl-CoA into the mitochondrial matrix from the cytosol.